Reaction: diphosphate (MNXM11) + Phosphatidylethanolamine (dioctadec-11-enoyl, n-C18:1) (MNXM2150) + AMP (MNXM728294) = (9Z)-octadecenoate (MNXM1364393) + 2-Acyl-sn-glycero-3-phosphoethanolamine (n-C18:1) (MNXM3449) + ATP (MNXM3)
Mass and charge balanced.

The same reaction in each source database:
- BiGG: AMP C10H12N5O7P + Phosphatidylethanolamine (dioctadec-11-enoyl, n-C18:1) + Diphosphate = 2-Acyl-sn-glycero-3-phosphoethanolamine (n-C18:1) + ATP C10H12N5O13P3 + Octadecenoate (n-C18:1)

Names: 2-acyl-glycerophospho-ethanolamine acyltransferase (n-C18:1)

Source identifiers: BiGG 2AGPEAT181
MetaNetX MNXR94763
